# PRKACA

Organism: torpedo
Source: PhosphoSitePlus kinase-substrate dataset
Notation: residue and position, then seven residues on each side, with modifiable residues in lower case

Substrates (2):
- CHRNG: S370 KPQPRRRsSFGIMIK in Neur_chan_memb (in vitro, human kinase)
- CHNRD: S382 DLKLRRSsSVGYISK in Neur_chan_memb (in vitro, human kinase)
